Curated chemical-gene interactions, Comparative Toxicogenomics Database
Organism: Bos taurus

Interactions in context:
- Selenium deficiency promotes the reaction [TNF protein results in increased abundance of the compound] (PMID 11165876)
- TNF protein results in increased abundance of the compound (PMID 11165876)

Compound: 15-hydroxy-5,8,11,13-eicosatetraenoic acid (MeSH C025984)
